Lactobionate
KEGG compound C22921
Also called: Lactobionic acid; 4-O-beta-D-Galactopyranosyl-D-gluconic acid

Properties:
Formula: C12H22O12
Exact mass: 358.1111
Mol weight: 358.30

Comment:
Same as: G00916

Cross-references:
CAS: 96-82-2
PubChem: 497620272
